Pathway figure: Schematic diagram showing the observed changes induced by HCV in endoglin-associated cell signaling pathways
Paper: Hepatitis C Virus Core Protein Modulates Endoglin (CD105) Signaling Pathway for Liver Pathogenesis. Young-Chan Kwon, et al. J Virol. 2017 Nov 1;91(21):e01235-17. PMC5640840, F8
Text mining of the figure suggests these Homo sapiens genes: SMAD1, ID1, BCL2, NANOG, HES1, CCND1, SOX2, SOX4
